3-oxoacyl-[acyl-carrier-protein] synthase homolog (CEM1, YER061C, UniProt P39525); also called Beta-ketoacyl-ACP synthase homolog

Organism: Saccharomyces cerevisiae S288C
EC: 2.3.1.41
Location: Mitochondrion (Potential)
General function: Involved in transferase activity, transferring acyl groups other than amino-acyl groups
Specific function: Possibly involved in the synthesis of a specialized molecule, probably related to a fatty acid, which is essential for mitochondrial respiration. Is essential for oxygen uptake and the presence of cytochromes A and B

Metabolites:
Carbon dioxide

Gene Ontology:
Function: catalytic activity
Process: metabolic process; biosynthetic process

References:
PMID 8412701, PMID 9169868, PMID 14562106